DCAF6 (DDB1 and CUL4 associated factor 6)
Signalling relations curated in SPIKE. Organism: Homo sapiens.

- Interacts with: TRIM63 (Y2H) [PMID 18157088]; SMURF2 (Y2H) [PMID 18157088]; SUPT5H (Y2H) [PMID 16169070, 17145710]